Class: G protein-coupled receptor

Ligands:
- Endogenous: 2-oleoyl-LPA (agonist; pEC50 7.3-7.5; human; PMID 20361937)
- Endogenous: kynurenic acid (agonist; pEC50 3.9-4.4; human; PMID 16754668, 23396314)
- Endogenous: kynurenic acid (agonist; pEC50 5.2; rat; PMID 16754668)
- Endogenous: kynurenic acid (agonist; pEC50 5.0; mouse; PMID 16754668)
- Approved drug: bumetanide (agonist; pEC50 5.0-5.5; human; PMID 22236570)
- Approved drug: furosemide (agonist; pEC50 5.2-5.6; human; PMID 22236570)
- Approved drug: lodoxamide (agonist; pEC50 9.0; human; PMID 29068046)
- CXCL17 [CXCL17] (agonist; human; PMID 25411203)
- compound 83 [PMID: 23888932] (agonist; pKi 9.2; human; PMID 23888932)
- pamoic acid (agonist, selective; pEC50 3.0-5.0; rat; PMID 20919992)
- pamoic acid (agonist, selective; pEC50 7.3; human; PMID 20919992)
- zaprinast (agonist, selective; pEC50 6.1; human; PMID 16934253)
- zaprinast (agonist, selective; pEC50 7.8; rat; PMID 16934253)
- CID2745687 (antagonist; pIC50 5.0; human; PMID 23888932)
- CID2745687 (antagonist; pKi 7.4; human; PMID 23888932)
- CID2745687 (antagonist; pKi 7.9; human; PMID 20826425)
- CID2745687 (antagonist; pIC50 6.7; human; PMID 23888932)

Target: GPR35
Family: Class A Orphans with emerging pharmacology
Genes: human GPR35; mouse Gpr35; rat Gpr35